beta4GalNAcTA, CG8536 gene product from transcript CG8536-RA (Drosophila melanogaster)
============================================================

Lipid-related gene in the LIPID MAPS Proteome Database (LMP008845). Gene ID 36585. UniProt Q7KN92.

Synonyms: anon-WO0118547.128; b4GalNAcTA; BcDNA:GH13356; beta4Gal-NAcTA; beta4GalNAcT1; beta4GalNacTA; beta4GalTA; CG8536; dbeta4GalTA; Dmel\CG8536; DmGalT
Map Location: 50E6-50E6
GO function: acetylgalactosaminyltransferase activity (IDA); N-acetyl-beta-glucosaminyl-glycoprotein 4-beta-N-acetylgalactosaminyltransferase activity (IDA)
GO process: adult locomotory behavior (IMP); carbohydrate metabolic process (IEA); glycolipid biosynthetic process (IDA); N-acetylglucosamine metabolic process (IDA); neuromuscular junction development (IMP)
GO component: Golgi apparatus (IDA)
Domains: Beta-1,4-galactosyltransferase; Galactosyltransferase, C-terminal; Galactosyltransferase, N-terminal; Nucleotide-diphospho-sugar transferases